# Omeprazole magnesium, amoxicillin and rifabutin
KEGG drug D11858
Also called: Talicia (TN)

Properties
- Component: Omeprazole magnesium, (Amoxicillin | Amoxicillin), Rifabutin

Efficacy
- Antibacterial

Diseases
- Helicobacter pylori infection

Metabolism
- Enzyme: CYP3A, CYP2C19

Interactions
- CYP induction: CYP3A
- CYP inhibition: CYP2C19

Class
- Metabolizing enzyme substrate
- DG01639  CYP2C19 substrate
- DG01633  CYP3A/CYP3A4 substrate
- Metabolizing enzyme inhibitor
- DG01933  CYP2C19 inhibitor
- Metabolizing enzyme inducer
- DG02853  CYP3A/CYP3A4 inducer

Classification
- Anatomical Therapeutic Chemical (ATC) classification > A ALIMENTARY TRACT AND METABOLISM > A02 DRUGS FOR ACID RELATED DISORDERS > A02B DRUGS FOR PEPTIC ULCER AND GASTRO-OESOPHAGEAL REFLUX DISEASE (GORD) > A02BD Combinations for eradication of Helicobacter pylori > A02BD16 Omeprazole, amoxicillin and rifabutin
- USP drug classification > Gastrointestinal Agents > Gastrointestinal Agents, Other > Amoxicillin/ Omeprazole Magnesium/ Rifabutin
- Drug groups > Metabolizing enzyme substrate > DG01639  CYP2C19 substrate
- Drug groups > Metabolizing enzyme substrate > DG01633  CYP3A/CYP3A4 substrate
- Drug groups > Metabolizing enzyme inhibitor > DG01933  CYP2C19 inhibitor
- Drug groups > Metabolizing enzyme inducer > DG02853  CYP3A/CYP3A4 inducer
- Antimicrobials > Antibacterials > Cell wall biosynthesis inhibitor, beta-lactam > Combination for eradication of H. pylori
- Drug metabolizing enzymes and transporters [br08309.html] > Drug metabolizing enzymes

Comment
- Rifabutin is a substrate and an inducer of CYP3A.
- Omeprazole is a substrate and an inhibitor of CYP2C19, and a substrate of CYP3A4.
- ATC code: A02BD16
- Product: D11858<US>
